Ccl17: innate immunity interactions
Curated in InnateDB. Organism: Mus musculus.

- Ccl17 interacts with Ncor1 (physical association; Ccl17 dna). chromatin immunoprecipitation assays, macrophage, PMID 19299558
- Ccl17 interacts with Ncor2 (physical association; Ccl17 dna). chromatin immunoprecipitation assays, macrophage, PMID 19299558
- Ccl17 physically interacts with Stat6 (physical interaction; Ccl17 dna). chromatin immunoprecipitation assays, macrophage, bone marrow, PMID 17134490; electrophoretic mobility supershift assay, macrophage, bone marrow, PMID 17134490